Complex: DCS1-DCS2 regulator of decapping scavenger complex
Organism: Saccharomyces cerevisiae S288C
Complex Portal accession: CPX-1185
Assembly: Heterodimer

m7G(5')pppN diphosphatase with a kcat/KM value that is significantly lower than that of the Decapping Scavenger complex, DCS1 (CPX-1179) and has almost lost the preference for m7GpppG as a substrate shown by the homodimer. Degrades the 5' mRNA cap, releasing m7GMP, when the cap is no longer attached to the mRNA body but rather within short capped mRNA fragments that are generated from 3' to 5' mRNA decay. DCS2 is only expressed by the cell under conditions of diauxic stress, and the formation of this complex may allow the cell to change the distribution and relative activities of the mRNA decay pathways in the stationary phase cell.

Gene Ontology: pyrophosphatase activity (GO:0016462); nuclear-transcribed mRNA catabolic process (GO:0000956); P-body (GO:0000932)

Components:
- DCS1 (m7GpppX diphosphatase, UniProt Q06151), 1 copy
- DCS2 (Inactive diphosphatase DCS2, UniProt Q12123), 1 copy

EC: 3.6.1.59
Rhea reactions: Rhea:65388
Evidence: physical interaction evidence used in manual assertion (ECO:0000353); intact:EBI-15484518